Variant: CDC42 gain-of-function mutation
KEGG variant 998v1, Homo sapiens
Type: Gain of function
Gene: CDC42  cell division cycle 42

Variations:
  mutations; OmimVar: 116952

Networks:
  IgSF CAM signaling (nt06546)

Diseases:
  Takenouchi-Kosaki syndrome (H02667)

References:
  Kalailingam P et al. Overexpression of CDC42SE1 in A431 Cells Reduced Cell Proliferation by Inhibiting the Akt Pathway. Cells 8:cells8020117 (2019) doi:10.3390/cells8020117
  Hamada N et al. Neuropathophysiological significance of the c.1449T>C/p.(Tyr64Cys) mutation in the CDC42 gene responsible for Takenouchi-Kosaki syndrome. Biochem Biophys Res Commun 529:1033-1037 (2020) doi:10.1016/j.bbrc.2020.06.104
